FAS pathway and stress induction of HSP regulation
Organism: Danio rerio. WikiPathways WP511.
This pathway was inferred from Homo sapiens pathway WP314(r45253)] with a 86% conversion rate.
Classified as: stress response pathway; FasL mediated signaling pathway

This pathway describes the Fas induced apoptosis and interplay with Hsp27 in response to stress.

More info: BioCarta.

Interactions (the order is not curated; it follows the arrows of the diagram):
1. faslg -- (fadd, casp8l2 (casp10), daxx, faf1, fas)
2. Stress leads to ROS (dashed line)
3. cycsb leads to (apaf1, casp9)
4. (apaf1, casp9) leads to CASP3
5. CASP3 -- [Apoptosis] + Proteasome
6. CASP3 leads to casp6 (casp6a)
7. CASP3 leads to pak1
8. CASP3 leads to parp1 + rb1 + spna2 (sptan1) + wu:fa96e12 (prkdc) + dffa + arhgdig
9. casp6 (casp6a) leads to (lmnb1, lmnb2, lmna)
10. (IL1A, TNF) leads to mapkapk2a (promoted by Stress; dashed line)
11. daxx leads to map2k4a
12. map2k4a leads to mapk8a (also taking part, side not shown in the drawing: Phosphate)
13. mapk8a leads to jun (also taking part, side not shown in the drawing: Phosphate)
14. daxx leads to (fadd, casp8l2 (casp10), daxx, faf1, fas) (inhibited by hspb1)
15. faf1 leads to (fadd, casp8l2 (casp10), daxx, faf1, fas) (inhibited by FAP1)
16. casp8 leads to casp8 (inhibited by FAP1, cflar (cflara))
17. casp8 leads to CASP3
18. casp8 leads to casp7
19. casp7 leads to LOC100334486 (map3k1)
20. LOC100334486 (map3k1) leads to map2k4a (also taking part, side not shown in the drawing: Phosphate)
21. casp8l2 (casp10) leads to casp7
22. Glutathione inhibits ROS (promoted by hspb1)
23. cflar (cflara) inhibits fadd
24. hspb1 leads to hspb1 (with mapkapk2a, mapkapk3)
25. Ceramide leads to map3k7
26. map3k7 leads to map2k4a (also taking part, side not shown in the drawing: Phosphate)
27. hspb1 leads to hspb1
28. hspb1 leads to hspb1 + Phosphate
29. hspb1 leads to Proteasome
30. Proteasome leads to NFK-B Pathway
31. NFK-B Pathway leads to Cell Survival
32. (pak1, pak2a) leads to LOC100334486 (map3k1) (also taking part, side not shown in the drawing: Phosphate)
33. dffb leads to dffb
34. dffb leads to DNA presentation
35. DNA presentation leads to [Apoptosis]
36. apaf1 leads to apaf1

Genes and proteins (34): sptan1, faf1, casp7, hspb1, ripk2, dffb, pak1, apaf1, daxx, mapkapk2a, casp8, parp1, dffa, arhgdig, cycsb, faslg, fadd, casp10, rb1, mapk8a, jun, mapkapk3, map2k4a, casp6a, pak2a, map3k7, lmnb1, lmnb2, casp9, cflara, map3k1, prkdc, lmna, fas

Metabolites: Phosphate (HMDB0001429), Glutathione (HMDB0000125), Ceramide (CAS 104404-17-3)

Linked pathways: Apoptosis
Diagram labels: FAS Pathway; Stress Induction of HSP regulation; Extracellular; Cytoplasm; Mitochondria Pathway; 3x-P; Necrosis; Apoptosome; Cut; Nucleus
Notes on components:
- spna2 (sptan1): Interim Symbol: Spna1 predicted and Name: spectrin alpha 1 (predicted)
- ripk2: receptor (TNFRSF)-interacting serine-threonine kinase 2
- arhgdig: Interim Symbol: Arhgdib predicted and Name: Rho, GDP dissociation inhibitor (GDI) beta (predicted)
References:
- Creagh EM et al. (2000) Heat shock proteins--modulators of apoptosis in tumour cells. Leukemia. PMID 10914538